MNXR172432: glucan 1,3-beta-glucosidase

Reaction: Gentiotriose (MNXM1099904) + H2O (WATER) = beta-D-Glcp-(1->6)-beta-D-Glcp (MNXM1107960) + beta-D-glucose (MNXM1364060)
Not balanced or not checked.
Compounds:
- Gentiotriose (MNXM1099904; sabiorkM:30450)
- H2O (WATER; mnx:WATER), H2O, charge 0, SMILES [H]O[H]
- beta-D-Glcp-(1->6)-beta-D-Glcp (MNXM1107960; chebi:71422), C12H22O11, charge 0, SMILES OC[C@H]1O[C@@H](OC[C@H]2O[C@@H](O)[C@H](O)[C@@H](O)[C@@H]2O)[C@H](O)[C@@H](O)[C@@H]1O
- beta-D-glucose (MNXM1364060; chebi:15903), C6H12O6, charge 0, SMILES OC[C@H]1O[C@@H](O)[C@H](O)[C@@H](O)[C@@H]1O
EC numbers: 3.2.1.58 (glucan 1,3-beta-glucosidase)

The same reaction in each source database:
- SABIO-RK 14586: H2O + Gentiotriose = beta-D-Glucose + Gentiobiose
